Pathway figure: Activation and control mechanisms of the human complement system
Paper: There Is a Method to the Madness: Strategies to Study Host Complement Evasion by Lyme Disease and Relapsing Fever Spirochetes. Ashley L. Marcinkiewicz, et al. Front Microbiol. 2017;8:328. PMC5332432, F1
Text mining of the figure suggests these Homo sapiens genes: FH, C3, C5, CD59
Text mining of the figure suggests these Mus musculus genes: ag, fh, C4bp, C3

Caption: Activation and control mechanisms of the human complement system. The classical pathway, initiated by antibody (Ab)-pathogen antigen (Ag) complexes, and the lectin pathway, initiated by lectin-microbial carbohydrate complexes, generate the C3 convertase C4b2a. The alternative pathway, initiated by interaction of C3b with the microbial surface, generates the C3 convertase C3bBb. These C3 convertases, by recruiting other complement components, generate C5 convertases (C4b2a3b and C3bBb3b), which in turn result in the release of pro-inflammatory peptides (C5a), deposition of opsonins (C3b) on the microbial surface to enhance phagocytic clearance, and generation of the membrane attack complex (MAC or C5b-9). Different complement regulators exists to modulate complement activation. For example, C1 inhibitor (C1-INH) binds to C1r/C1s or MASPs and inhibits their proteolytic activity, thus inactivating the classical and lectin pathways. C4BP binds to C4b, factor H (FH), and factor H-like protein 1 (FHL-1) bind to C3b on C3 convertase. These interactions recruit factor I (FI) to inactivate C3b and subsequent activation steps.
